saponin biosynthesis IV

Organisms with evidence: Medicago truncatula
Source: MetaCyc

Reactions in order:
1. UDP-α-D-glucose + medicagenate => medicagenate-23-O-β-D-glucoside + UDP (EC 2.4.1.-; RXN-9035)
   enzyme: medicagenate 23-O-glucosyltransferase, gene not recorded (protein triterpene sapogenin UDP-glucosyltransferase)
   enzyme: medicagenate 23-O-glucosyltransferase [Medicago truncatula], encoded by UGT71G1
2. UDP-α-D-glucose + hederagenin => hederagenin-3-O-β-D-glucoside + UDP + H+ (EC 2.4.1.-; RXN-9036)
   enzyme: hederagenin 3-O-glucosytransferase, gene not recorded (protein triterpene sapogenin UDP-glucosyltransferase)
   enzyme: hederagenin 3-O-glucosyltransferase, gene not recorded (protein triterpene sapogenin UDP-glucosyltransferase)
   enzyme: hederagenin 3-O-glucosytransferase [Medicago truncatula], encoded by UGT73K1, UGT71G1
3. UDP-α-D-glucose + soyasapogenol B => soyasapogenol-B-23-O-β-D-glucoside + UDP + H+ (EC 2.4.1.-; RXN-9037)
   enzyme: soyasapogenol B 23-O-glucosyl transferase, gene not recorded (protein triterpene sapogenin UDP-glucosyltransferase)
   enzyme: soyasapogenol B 23-O-glucosyl transferase [Medicago truncatula], encoded by UGT73K1
4. UDP-α-D-glucose + soyasapogenol E => soyasapogenol-E-3-O-β-D-glucoside + UDP + H+ (EC 2.4.1.-; RXN-9038)
   enzyme: soyasapogenol E 3-O-glucosyltransferase, gene not recorded (protein triterpene sapogenin UDP-glucosyltransferase)
   enzyme: soyasapogenol E 3-O-glucosyltransferase [Medicago truncatula], encoded by UGT73K1
5. UDP-α-D-glucose + hederagenin => hederagenin-28-O-β-D-glucoside + UDP (EC 2.4.1.-; RXN-19686)
   enzyme: hederagenin 28-O-glucosyltransferase [Medicago truncatula], encoded by UGT73F3 (D2D583)
6. UDP-α-D-glucose + medicagenate => medicagenate-28-O-β-D-glucoside + UDP + H+ (EC 2.4.1.-; RXN-19687)
   enzyme: medicagenate 28-O-glucosyltransferase [Medicago truncatula], encoded by UGT73F3 (D2D583)
7. UDP-α-D-glucose + soyasapogenol B => soyasapogenol B-22-O-β-D-glucoside + UDP + H+ (EC 2.4.1.-; RXN-19688)
   enzyme: soyasapogenol B 22-O-glucosyl transferase, gene not recorded (protein triterpene sapogenin UDP-glucosyltransferase)
   enzyme: soyasapogenol B 22-O-glucosyl transferase [Medicago truncatula], encoded by UGT73K1
8. UDP-α-D-glucose + soyasapogenol B => soyasapogenol B-3-O-β-D-glucoside + UDP + H+ (EC 2.4.1.-; RXN-19689)
   enzyme: soyasapogenol B 3-O-glucosyl transferase, gene not recorded (protein triterpene sapogenin UDP-glucosyltransferase)
   enzyme: soyasapogenol B 3-O-glucosyl transferase [Medicago truncatula], encoded by UGT73K1
9. UDP-α-D-glucose + soyasapogenol E => soyasapogenol E-23-O-β-D-glucoside + UDP + H+ (EC 2.4.1.-; RXN-19690)
   enzyme: soyasapogenol E 23-O-glucosyltransferase, gene not recorded (protein triterpene sapogenin UDP-glucosyltransferase)
   enzyme: soyasapogenol E 23-O-glucosyltransferase [Medicago truncatula], encoded by UGT73K1

Genes (3): UGT71G1, UGT73K1, UGT73F3

Identifier: PWY-5774
Synonyms: triterpene saponin biosynthesis IV
Pathway class: Triterpenoid Biosynthesis
Expected taxonomic range: Embryophyta
Expected taxonomic range: Embryophyta
